EC 3.4.24.B16: protease lasA (BRENDA)
Reaction: proteolytic degradation of proteins
Class: Hydrolases > Acting on peptide bonds (peptidases) > Metalloendopeptidases
Synonyms: bacteriolytic enzyme, LasA, LasA endopeptidase, LasA protease, M23.002, Pseudomonas elastase, staphylolysin, staphylolytic enzyme

Carnicero, A.; Mansito, T.B.; Roldan, J.M.; Falcon, M.A. Staphylolytic enzyme from Pseudomonas aeruginosa: characterization and immunocytochemical localization (1990), Arch. Microbiol., 154, 37-41.
Organisms: Pseudomonas aeruginosa
Natural substrates and products: enzyme specifically promotes growth inhibition and lysis of Staphylococcus aureus cells; protein + H2O -> peptides
Localisation: cytoplasm (inactive precursor); extracellular (enzyme is synthesized in the cytoplasm as an inactive precursor which becomes active during translocation to the extracellular space); periplasm (inactive precursor)
Subunits: x * 19000, SDS-PAGE
Molecular weight: 19000 Da (x * 19000, SDS-PAGE)
Purification: from the culture medium
Names used: M23.002 (Merops-ID); staphylolytic enzyme

Peters, J.E.; Galloway, D.R. Purification and characterization of an active fragment of the LasA protein from Pseudomonas aeruginosa: enhancement of elastase activity (1990), J. Bacteriol., 172, 2236-2240.
Organisms: Pseudomonas aeruginosa
Natural substrates and products: enzyme activates elastase, and the elastolytic activity of thermolysin, human neutrophil elastase, proteinase K, by interacting with the elastin substrate rather than the other enzyme; protein + H2O -> peptides
Localisation: cytosol
Post-translational modification: proteolytic modification (enzyme precursor contains an elastase cleavage motif at the N-terminus, the enzyme is probably activated by elastase to activate the elastase afterwards)
Subunits: x * 22000, SDS-PAGE
Molecular weight: 22000 Da (x * 22000, SDS-PAGE)
pI: 9.5 (above, isoelectric focussing)
Names used: LasA; M23.002 (Merops-ID); staphylolysin

Gustin, J.K.; Kessler, E.; Ohman, D.E. A substitution at His-120 in the LasA protease of Pseudomonas aeruginosa blocks enzymatic activity without affecting propeptide processing or extracellular secretion (1996), J. Bacteriol., 178, 6608-6617.
Organisms: Pseudomonas aeruginosa, Pseudomonas aeruginosa FRD1
Reaction and mechanism: proteolytic degradation of proteins (His120 is critical for LasA activity) [Pseudomonas aeruginosa]
Natural substrates and products: Elastin + H2O -> ? (contributes to the pathogenesis of Pseudomonas aeruginosa) [Pseudomonas aeruginosa, Pseudomonas aeruginosa FRD1]; enzyme specifically promotes growth inhibition and lysis of Staphylococcus aureus cells [Pseudomonas aeruginosa, Pseudomonas aeruginosa FRD1]; protein + H2O -> peptides [Pseudomonas aeruginosa, Pseudomonas aeruginosa FRD1]
Substrates and products: Elastin + H2O -> ? [Pseudomonas aeruginosa, Pseudomonas aeruginosa FRD1]
Activators (+): elastase enhances staphylolytic activity of LasA [Pseudomonas aeruginosa]
Inhibitors (-): Trypsin (cleaves the enzyme) [Pseudomonas aeruginosa]
Localisation: extracellular (active processed 20 kDa enzyme, member of the beta-lytic endopeptidase family of extracellular bacterial proteases) [Pseudomonas aeruginosa]
Post-translational modification: proteolytic modification (no autoproteolysis, the 31 amino acid residues signal sequence of pre-proLasA is cleaved off by a signal peptidase, processing of the remaining 42 kDa proLasA by incubation with the culture filtrate of Pseudomonas aeruginosa or trypsin to the active 20 kDa LasA) [Pseudomonas aeruginosa]
Variants: H120A (oligonucleotide-directed mutagenesis, formation of the lasA5 allele, processing to a 20 kDa LasA-H120A protein and secretion to the medium occurs, but the mutant enzyme has no staphylolytic activity) [Pseudomonas aeruginosa]
Subunits: x * 20000, LasA, SDS-PAGE, x * 42000, proLasA, SDS-PAGE, x * 45582, pre-proLasA, DNA sequence determination [Pseudomonas aeruginosa]
Molecular weight: 20000 Da (x * 20000, LasA, SDS-PAGE, x * 42000, proLasA, SDS-PAGE, x * 45582, pre-proLasA, DNA sequence determination) [Pseudomonas aeruginosa]; 42000 Da (x * 20000, LasA, SDS-PAGE, x * 42000, proLasA, SDS-PAGE, x * 45582, pre-proLasA, DNA sequence determination) [Pseudomonas aeruginosa]; 45582 Da (x * 20000, LasA, SDS-PAGE, x * 42000, proLasA, SDS-PAGE, x * 45582, pre-proLasA, DNA sequence determination) [Pseudomonas aeruginosa]
pH optimum: 8.5 (assay at) [Pseudomonas aeruginosa]
Cloning: DNA sequence determination and analysis, overexpression of gene lasA in Escherichia coli strain JM109 in form of the pre-proLasA precursor protein [Pseudomonas aeruginosa]
Purification: from the culture supernatant [Pseudomonas aeruginosa]
Names used: LasA [Pseudomonas aeruginosa]; LasA protease [Pseudomonas aeruginosa]; M23.002 (Merops-ID) [Pseudomonas aeruginosa]; staphylolysin [Pseudomonas aeruginosa]

Kessler, E.; Safrin, M.; Abrams, W.R.; Rosenbloom, J.; Ohman, D.E. Inhibitors and specificity of Pseudomonas aeruginosa LasA (1997), J. Biol. Chem., 272, 9884-9889.
Organisms: Pseudomonas aeruginosa
Reaction and mechanism: proteolytic degradation of proteins (specific for Gly-Ala peptide bonds within Gly-Gly-Ala sequences in elastin, substrates that contain no Gly-Gly peptide bond, such as beta-casein, appear to be resistant to the enzyme)
Natural substrates and products: Elastin + H2O -> ? (enzyme activates elastase, and the elastolytic activity of other proteases by cleaving elastin); enzyme specifically promotes growth inhibition and lysis of Staphylococcus aureus cells by cleaving the peptidoglycan pentaglycine interpeptides; protein + H2O -> peptides
Substrates and products: Elastin + H2O -> ? (soluble recombinant and insoluble elastin)
Metals and ions: Zn2+ (zinc-metalloprotease)
Inhibitors (-): 1,10-phenanthroline (inhibition of the staphylolytic activity); dithiothreitol (inhibition of the staphylolytic activity); EDTA (inhibition only above 20 mM); EGTA (inhibition only above 20 mM); no inhibition by 1,7-penanthroline and 4,7-phenanthroline, activity with beta-caseinis blocked by inhibitors that do not block the staphylolytic activity, no inhibition by several serine or cysteine proteinase inhibitors including diisopropyl fluorophosphate, phenylmethylsulfonylfluoride, leupeptin, and N-ethylmaleimide; Nalpha-p-tosyl-L-lysine chloromethyl ketone (inhibition of the staphylolytic activity); phosphoramidon (inhibition of the staphylolytic activity); Tetraethylenepentamine (inhibition of the staphylolytic activity); Zn2+ (in excess, inhibition of staphylolytic activity)
Localisation: extracellular
pH optimum: 8.5 (assay at)
Temperature optimum: 37 °C (assay at)
Names used: M23.002 (Merops-ID); staphylolysin

Kessler, E.; Safrin, M.; Gustin, J.K.; Ohman, D.E. Elastase and the LasA protease of Pseudomonas aeruginosa are secreted with their propeptides (1998), J. Biol. Chem., 273, 30225-30231.
Organisms: Pseudomonas aeruginosa, Pseudomonas aeruginosa FRD740
Natural substrates and products: protein + H2O -> peptides [Pseudomonas aeruginosa, Pseudomonas aeruginosa FRD740]
Localisation: extracellular [Pseudomonas aeruginosa]
Post-translational modification: proteolytic modification (no autoproteolysis, enzyme is synthesized as a pre-proLasA, the signal sequence of pre-proLasA is cleaved off by a signal peptidase, the remaining inactive 42 kDa proLasA is secreted to the extracellular space, where the proform is cleaved to the mature active enzyme via a 28 kDa intermediate, plus a 14 kDa fragment, by elastase and a lysine specific protease, not by alkaline proteinase) [Pseudomonas aeruginosa]
Subunits: x * 20000, LasA, SDS-PAGE, x * 42000, proLasA, SDS-PAGE [Pseudomonas aeruginosa]
Molecular weight: 20000 Da (x * 20000, LasA, SDS-PAGE, x * 42000, proLasA, SDS-PAGE) [Pseudomonas aeruginosa]; 42000 Da (x * 20000, LasA, SDS-PAGE, x * 42000, proLasA, SDS-PAGE) [Pseudomonas aeruginosa]
Purification: from culture supernatant [Pseudomonas aeruginosa]
Names used: M23.002 (Merops-ID) [Pseudomonas aeruginosa]; staphylolysin [Pseudomonas aeruginosa]

Peters, J.E.; Park, S.J.; Darzins, A.; Freck, L.C.; Saulnier, J.M.; Wallach, J.M.; Galloway, D.R. Further studies on Pseudomonas aeruginosa LasA: analysis of specificity (1992), Mol. Microbiol., 6, 1155-1162.
Organisms: Pseudomonas aeruginosa
Reaction and mechanism: proteolytic degradation of proteins (enzyme might be a modified serine protease with a His residue in the active site, specifically involved in degradation of elastin)
Natural substrates and products: protein + H2O -> peptides
Substrates and products: beta-casein + H2O -> beta-casein + 30 amino acid residues fragment (only 1 cleavage site: in the sequence NKKIEKFQphosphorylated-S between Lys and Ile, serine protease activity); Elastin + H2O -> ? (cleavage of elastin by the enzyme possibly results in the unfolding or disruption of the complex elastin structure, thus providing more access to elastase and other proteases, elastolytic activity in absence of elastase, enzyme also enhances the elastolytic activity of elastase together with alkaline phophatase); no activity with tosyl-Gly-Pro-Lys-4-nitroanilide, enzyme activates elastase, and the elastolytic, not the proteolytic, activity of thermolysin, human neutrophil elastase, proteinase K, by interacting with the elastin substrate rather than the other enzymes
Metals and ions: enzyme is no metalloprotease
Inhibitors (-): no inhibition by EDTA and o-phenanthroline; N-tosyl-L-lysine chloromethyl ketone; Phenylmethylsulfonylfluoride
Localisation: extracellular (active fragment)
Names used: LasA; M23.002 (Merops-ID); staphylolysin

Kessler, E.; Safrin, M.; Blumberg, S.; Ohman, D.E. A continuous spectrophotometric assay for Pseudomonas aeruginosa LasA protease (staphylolysin) using a two-stage enzymatic reaction (2004), Anal. Biochem., 328, 225-232.
Organisms: Pseudomonas aeruginosa, Pseudomonas aeruginosa FRD2128(pJKGT107)
Substrates and products: succinyl-Gly-Gly-Leu-4-nitroanilide + H2O -> Leu-4-nitroanilide + succinyl-Gly-Gly [Pseudomonas aeruginosa, Pseudomonas aeruginosa FRD2128(pJKGT107)]; succinyl-Gly-Gly-Phe-4-nitroanilide + H2O -> Phe-4 nitroanilide + succinyl-Gly-Gly (better substrate than succinyl-Gly-Gly-Leu-4-nitroanilide) [Pseudomonas aeruginosa, Pseudomonas aeruginosa FRD2128(pJKGT107)]
KM: 0.46 mM for succinyl-Gly-Gly-Phe-4-nitroanilide [Pseudomonas aeruginosa]; 11.2 mM for succinyl-Gly-Gly-Leu-4-nitroanilide [Pseudomonas aeruginosa]
kcat: 3.55 s-1 for succinyl-Gly-Gly-Leu-4-nitroanilide [Pseudomonas aeruginosa]; 11.8 s-1 for succinyl-Gly-Gly-Phe-4-nitroanilide [Pseudomonas aeruginosa]
Purification: by chromatography [Pseudomonas aeruginosa]
Application: degradation (two-stage enzymatic reaction for the continuous measurement of LasA protease activity using a defined substrate, supplemented with Streptomyces griseus aminopeptidase for further cleavage of the product, rate of release of the chromophore can be measured spectrophotometrically) [Pseudomonas aeruginosa]
Names used: LasA protease [Pseudomonas aeruginosa]; staphylolysin [Pseudomonas aeruginosa]

Barequet, I.S.; Ben Simon, G.J.; Safrin, M.; Ohman, D.E.; Kessler, E. Pseudomonas aeruginosa LasA protease in treatment of experimental staphylococcal keratitis (2004), Antimicrob. Agents Chemother., 48, 1681-1687.
Organisms: Pseudomonas aeruginosa, Pseudomonas aeruginosa FRD2128(pJKGT107)
Storage: -80°C, HEPES buffer, pH 7.8 [Pseudomonas aeruginosa]
Purification: to homogeneity by chromatography [Pseudomonas aeruginosa]
Application: medicine (LasA protease is effective in the treatment of experimental Staphylococcus aureus keratitis in rabbits, in both early- and late-treatment protocols the clinical scores for eyes treated with LasA protease are significantly lower than those for the eyes of corresponding controls) [Pseudomonas aeruginosa]
Names used: LasA protease [Pseudomonas aeruginosa]

Kessler, E.; Ohman, D.E. Staphylolysin (2004), Handbook of Proteolytic Enzymes(Barrett,A. J. ,Rawlings,N. D. ,Woessner,J. F. ,Eds. )Academic Press, 1, 1001-1003.
Organisms: Pseudomonas aeruginosa
Protein: strain FRD2128(pJKGT107), parental strain FRD2
Substrates and products: Elastin + H2O -> ? (slow degradation); LGGGA + H2O -> Lys-Gly-Gly + Gly-Ala (best substrate); no cleavage of beta-casein, does not bind chitin; tropoelastin + H2O -> ? (preferentially cleave at Gly-Gly-Ala)
Inhibitors (-): 1,10-phenanthroline; DTT; EDTA (inhibitory only at concentrations higher than 20 mM); EGTA (inhibitory only at concentrations higher than 20 mM); tetraethylene pentamine; Zn2+ (inhibits at 0.1 mM)
Molecular weight: 3298 Da (preproenzyme, calculation from amino-acid sequence); 19970 Da (calculation from amino-acid sequence); 22320 Da (N-terminal propeptide, calculation from amino-acid sequence)
Purification: 140-520fold
Application: cell lysis of Staphylococcus aureus, Micrococcus radiodurans and Gaffkia tetragena
Names used: bacteriolytic enzyme; LasA; LasA endopeptidase; LasA protease; Pseudomonas elastase; staphylolysin; staphylolytic enzyme

Elston, C.; Wallach, J.; Saulnier, J. New continuous and specific fluorometric assays for Pseudomonas aeruginosa elastase and LasA protease (2007), Anal. Biochem., 368, 87-94.
Organisms: Pseudomonas aeruginosa
Protein: strain PA01
Substrates and products: 4-(dimethylamino)azobenzene-4'-sulfonyl chloride-Leu-Gly-Gly-Gly-Ala-5-(2-aminoethylamino)-1-naphthalenesulfonic acid + H2O -> ?; no hydrolysis of 4-(dimethylamino)azobenzene-4'-sulfonyl chloride-Ala-Ala-Phe-Ala-5-(2-aminoethylamino)-1-naphthalenesulfonic acid
KM: 0.1 mM for 4-(dimethylamino)azobenzene-4'-sulfonyl-Leu-Gly-Gly-Gly-Ala-5-(2-aminoethylamino)-1-naphthalenesulfonic acid (in 5 mM Tris-HCl buffer, pH 8.5)
kcat: 15.2 s-1 for 4-(dimethylamino)azobenzene-4'-sulfonyl-Leu-Gly-Gly-Gly-Ala-5-(2-aminoethylamino)-1-naphthalenesulfonic acid (in 5 mM Tris-HCl buffer, pH 8.5)
Purification: DEAE-Sepharose Fast Flow chromatography
Names used: LasA protease

Grande, K.K.; Gustin, J.K.; Kessler, E.; Ohman, D.E. Identification of critical residues in the propeptide of LasA protease of Pseudomonas aeruginosa involved in the formation of a stable mature protease (2007), J. Bacteriol., 189, 3960-3968.
Organisms: Pseudomonas aeruginosa
Substrates and products: staphylolytic activity is pentaglycine in the peptidoglycan of Staphylococcus aureus
Variants: G115A (slightly reduced activity); H94A (mutation is moderately unstable and allows the production of a LasA protein with low enzymatic activity); I101A (mutation is moderately unstable and allows the production of a LasA protein with low enzymatic activity); L92A (mutation results in highly unstable protein that is susceptible to proteolytic degradation); N102A (mutation is moderately unstable and allows the production of a LasA protein with low enzymatic activity); W95A (mutation results in highly unstable protein that is susceptible to proteolytic degradation)
Molecular weight: 20000 Da (mature enzyme, SDS-PAGE); 42000 Da (SDS-PAGE, LasA is synthesized as a preproenzyme that undergoes proteolysis to remove a 22000 Da amino-terminal propeptide)
Names used: LasA endopeptidase

Tingpej, P.; Smith, L.; Rose, B.; Zhu, H.; Conibear, T.; Al Nassafi, K.; Manos, J.; Elkins, M.; Bye, P.; Willcox, M.; Bell, S.; Wainwright, C.; Harbour, C. Phenotypic characterization of clonal and nonclonal Pseudomonas aeruginosa strains isolated from lungs of adults with cystic fibrosis (2007), J. Clin. Microbiol., 45, 1697-1704.
Organisms: Pseudomonas aeruginosa
Molecular weight: 98000 SDS-PAGE
Names used: LasA endopeptidase; staphylolysin

Barequet, I.S.; Habot-Wilner, Z.; Mann, O.; Safrin, M.; Ohman, D.E.; Kessler, E.; Rosner, M. Evaluation of Pseudomonas aeruginosa staphylolysin (LasA protease) in the treatment of methicillin-resistant Staphylococcus aureus endophthalmitis in a rat model (2009), Graefes Arch. Clin. Exp. Ophthalmol., 247, 913-917.
Organisms: Pseudomonas aeruginosa
Protein: lasA (P14789)
Application: medicine (staphylolysin is effective in the treatment of experimental methicillin-resistant Staphylococcus aureus-induced endophthalmitis in rats, and causes no morphological adverse effects to ocular tissues. Staphylolysin may be beneficial in the treatment of Staphylococcus aureus endophthalmitis in humans)
Names used: LasA protease

Spencer, J.; Murphy, L.M.; Conners, R.; Sessions, R.B.; Gamblin, S.J. Crystal structure of the LasA virulence factor from Pseudomonas aeruginosa: substrate specificity and mechanism of M23 metallopeptidases (2010), J. Mol. Biol., 396, 908-923.
Organisms: Pseudomonas aeruginosa
Protein: lasA (P14789)
Reaction and mechanism: proteolytic degradation of proteins (substrate carbonyl oxygen displaces Zn2+-bound water molecule 2, thereby enabling direct interaction with Zn2+ to polarize the peptide carbonyl bond, rendering it susceptible to nucleophilic attack by the second Zn2+-bound water molecule, water molecule1. Water molecule 1 is oriented by interactions with the Nepsilon atoms of both His120 and His81, while that with Zn2+ is weakened. Either of these residues is capable of abstracting a proton from water molecule 1, enabling its addition, as hydroxide, to the substrate carbonyl carbon to generate an oxyanion that is stabilized by bidentate co-ordination of Zn2+ and by interaction with the unprotonated His residue. Proton transfer from the histidine general base to the departing amide nitrogen facilitates cleavage of the peptide bond to generate a product complex)
Metals and ions: Zinc (the active site of uncomplexed LasA contains a five-coordinate zinc ion with trigonal bipyramidal geometry and two metal-bound water molecules, crystallization data)
Post-translational modification: proteolytic modification (cleavage of proLasA precursor at position 237 of full-length gene product)
Subunits: x * 19963, electrospray mass spectrometry, mature protein
Molecular weight: 19963 Da (x * 19963, electrospray mass spectrometry, mature protein)
Crystal structure: crystal structures of active LasA as a complex with tartrate and in the uncomplexed form, to 1.28 A resolution. The overall fold resembles that of the other M23 family members, the LasA active site is less constricted and utilizes a different set of metal ligands. The active site of uncomplexed LasA contains a five-coordinate zinc ion with trigonal bipyramidal geometry and two metal-bound water molecules. Manual docking study of the pentapeptide Gly-Gly-Phe-Gly-Gly in the active site so that the carbonyl oxygen of the scissile peptide occupies the approximate position of Tyr151-bound tartrate oxygen O1 and the P2 and P1 glycines follow the path of the tartrate carbon skeleton

Barequet, I.S.; Bourla, N.; Pessach, Y.N.; Safrin, M.; Yankovich, D.; Ohman, D.E.; Rosner, M.; Kessler, E. Staphylolysin is an effective therapeutic agent for Staphylococcus aureus experimental keratitis (2012), Graefes Arch. Clin. Exp. Ophthalmol., 250, 223-229.
Organisms: Pseudomonas aeruginosa
Application: medicine (LasA protease is an effective therapeutic agent for Staphylococcus aureus experimental keratitis. The enzyme provides long-lasting protection against several strains of Staphylococcus aureus (MSSA, MRSA COL, MRSA 02/48406, and MRSA 02/48103) with IC50 values of 0.0018-0.005 mg/ml)
Names used: LasA protease; staphylolysin

Taganna, J.C.; Quanico, J.P.; Perono, R.M.; Amor, E.C.; Rivera, W.L. Tannin-rich fraction from Terminalia catappa inhibits quorum sensing (QS) in Chromobacterium violaceum and the QS-controlled biofilm maturation and LasA staphylolytic activity in Pseudomonas aeruginosa (2011), J. Ethnopharmacol., 134, 865-871.
Organisms: Pseudomonas aeruginosa, Pseudomonas aeruginosa ATCC 10145
Function: physiological function (LasA is a virulence determinant contributing to both acute and chronic Pseudomonas aeruginosa infections in immuno-compromised patients) [Pseudomonas aeruginosa]
Expression: down-regulated (the production of LasA is reduced by Terminalia catappa active extract (fraction 12) in a concentration dependent manner with about 50% reduction at 0.0625 mg/ml) [Pseudomonas aeruginosa]
Names used: LasA [Pseudomonas aeruginosa]